EC 2.1.1.177: 23S rRNA (pseudouridine(1915)-N(3))-methyltransferase (part 1 of 2)

Other names: pseudouridine methyltransferase; Psi(1915)-specific methyltransferase; rRNA large subunit methyltransferase H
Class: Transferases (EC 2.-.-.-) > Transferring one-carbon groups (EC 2.1.-.-) > Methyltransferases (EC 2.1.1.-)
Reaction catalysed:
- pseudouridine(1915) in 23S rRNA + S-adenosyl-L-methionine = N(3)-methylpseudouridine(1915) in 23S rRNA + S-adenosyl-L-homocysteine + H(+)
Rhea reactions: pseudouridine(1915) in 23S rRNA + S-adenosyl-L-methionine = N(3)-methylpseudouridine(1915) in 23S rRNA + S-adenosyl-L-homocysteine + H(+) (RHEA:42752)
Comments:
- YbeA does not methylate uridine at position 1915.

Swiss-Prot proteins (618 in 614 organisms):
- Acetivibrio thermocellus (strain ATCC 27405 / DSM 1237 / JCM 9322 / NBRC 103400 / NCIMB 10682 / NRRL B-4536 / VPI 7372) (Clostridium thermocellum): rlmH (A3DHU9)
- Acholeplasma laidlawii (strain PG-8A): rlmH (A9NEQ8)
- Acidiphilium cryptum (strain JF-5): rlmH (A5FYS5)
- Acidithiobacillus ferrooxidans (strain ATCC 23270 / DSM 14882 / CIP 104768 / NCIMB 8455) (Ferrobacillus ferrooxidans (strain ATCC 23270)): rlmH (B7J9S3)
- Acidithiobacillus ferrooxidans (strain ATCC 53993 / BNL-5-31) (Leptospirillum ferrooxidans (ATCC 53993)): rlmH (B5EPW2)
- Acidovorax ebreus (strain TPSY) (Diaphorobacter sp. (strain TPSY)): rlmH (B9MJ26)
- Acidovorax sp. (strain JS42): rlmH (A1W757)
- Acinetobacter baumannii (strain AB0057): rlmH (B7I8V1)
- Acinetobacter baumannii (strain AB307-0294): rlmH (B7GXS8)
- Acinetobacter baumannii (strain ACICU): rlmH (B2HVT7)
- Acinetobacter baumannii (strain ATCC 17978 / DSM 105126 / CIP 53.77 / LMG 1025 / NCDC KC755 / 5377): rlmH (A3M3G7)
- Acinetobacter baumannii (strain AYE): rlmH (B0V9Q3)
- Acinetobacter baumannii (strain SDF): rlmH (B0VSA3)
- Acinetobacter baylyi (strain ATCC 33305 / BD413 / ADP1): rlmH (O52828)
- Actinobacillus pleuropneumoniae serotype 3 (strain JL03): rlmH (B0BRS6)
- Actinobacillus pleuropneumoniae serotype 5b (strain L20): rlmH (A3N2P8)
- Actinobacillus pleuropneumoniae serotype 7 (strain AP76): rlmH (B3H2J7)
- Actinobacillus succinogenes (strain ATCC 55618 / DSM 22257 / CCUG 43843 / 130Z): rlmH (A6VM72)
- Aeromonas hydrophila subsp. hydrophila (strain ATCC 7966 / DSM 30187 / BCRC 13018 / CCUG 14551 / JCM 1027 / KCTC 2358 / NCIMB 9240 / NCTC 8049): rlmH (A0KN93)
- Aeromonas salmonicida (strain A449): rlmH (A4SJW3)
- Afipia carboxidovorans (strain ATCC 49405 / DSM 1227 / KCTC 32145 / OM5) (Oligotropha carboxidovorans): rlmH (B6JD16)
- Agrobacterium fabrum (strain C58 / ATCC 33970) (Agrobacterium tumefaciens (strain C58)): rlmH (Q8UBS4)
- Akkermansia muciniphila (strain ATCC BAA-835 / DSM 22959 / JCM 33894 / BCRC 81048 / CCUG 64013 / CIP 107961 / Muc): rlmH (B2URH6)
- Albidiferax ferrireducens (strain ATCC BAA-621 / DSM 15236 / T118) (Rhodoferax ferrireducens): rlmH (Q21WP8)
- Alcanivorax borkumensis (strain ATCC 700651 / DSM 11573 / NCIMB 13689 / SK2): rlmH (Q0VN46)
- Aliarcobacter butzleri (strain RM4018) (Arcobacter butzleri): rlmH (A8ERZ9)
- Aliivibrio fischeri (strain ATCC 700601 / ES114) (Vibrio fischeri): rlmH (Q5E6V2)
- Aliivibrio fischeri (strain MJ11) (Vibrio fischeri): rlmH (B5FBK3)
- Aliivibrio salmonicida (strain LFI1238) (Vibrio salmonicida (strain LFI1238)): rlmH (B6EIM8)
- Alkalilimnicola ehrlichii (strain ATCC BAA-1101 / DSM 17681 / MLHE-1): rlmH (Q0ABM7)
- Alkaliphilus metalliredigens (strain QYMF): rlmH (A6TX97)
- Alkaliphilus oremlandii (strain OhILAs) (Clostridium oremlandii (strain OhILAs)): rlmH (A8MKH4)
- Anaeromyxobacter dehalogenans (strain 2CP-C): rlmH (Q2IMI1)
- Anaeromyxobacter dehalogenans (strain ATCC BAA-258 / DSM 21875 / 2CP-1): rlmH (B8J916)
- Anaeromyxobacter sp. (strain Fw109-5): rlmH (A7H6X6)
- Anaeromyxobacter sp. (strain K): rlmH (B4UM78)
- Aromatoleum aromaticum (strain DSM 19018 / LMG 30748 / EbN1) (Azoarcus sp. (strain EbN1)): rlmH (Q5P2U2)
- Azoarcus olearius: rlmH (A1KBL9)
- Azorhizobium caulinodans (strain ATCC 43989 / DSM 5975 / JCM 20966 / LMG 6465 / NBRC 14845 / NCIMB 13405 / ORS 571): rlmH (A8HS37)
- Azotobacter vinelandii (strain DJ / ATCC BAA-1303): rlmH (C1DMQ3)
- Bacillus anthracis: rlmH (P59730)
- Bacillus anthracis (strain CDC 684 / NRRL 3495): rlmH (C3LGR6)
- Bacillus cereus (strain ATCC 10987 / NRS 248): rlmH (Q72WX0)
- Bacillus cereus (strain ATCC 14579 / DSM 31 / CCUG 7414 / JCM 2152 / NBRC 15305 / NCIMB 9373 / NCTC 2599 / NRRL B-3711): rlmH (P59731)
- Bacillus cereus (strain B4264): rlmH (B7HGB9)
- Bacillus cereus (strain G9842): rlmH (B7IS03)
- Bacillus cereus (strain ZK / E33L): rlmH (Q630E3)
- Bacillus cytotoxicus (strain DSM 22905 / CIP 110041 / 391-98 / NVH 391-98): rlmH (A7GVM2)
- Bacillus licheniformis (strain ATCC 14580 / DSM 13 / JCM 2505 / CCUG 7422 / NBRC 12200 / NCIMB 9375 / NCTC 10341 / NRRL NRS-1264 / Gibson 46): rlmH (Q65CS8)
- Bacillus mycoides (strain KBAB4) (Bacillus weihenstephanensis): rlmH (A9VTJ5)
- Bacillus pumilus (strain SAFR-032): rlmH (A8FJA3)
- Bacillus subtilis (strain 168): rlmH (Q45601)
- Bacillus thuringiensis (strain Al Hakam): rlmH (A0RLN8)
- Bacillus thuringiensis subsp. konkukian (strain 97-27): rlmH (Q6HAH7)
- Bacillus velezensis (strain DSM 23117 / BGSC 10A6 / LMG 26770 / FZB42) (Bacillus amyloliquefaciens subsp. plantarum): rlmH (A7ZAL8)
- Bacteroides fragilis (strain ATCC 25285 / DSM 2151 / CCUG 4856 / JCM 11019 / LMG 10263 / NCTC 9343 / Onslow / VPI 2553 / EN-2): rlmH (Q5LFI4)
- Bacteroides fragilis (strain YCH46): rlmH (Q64WA8)
- Bacteroides thetaiotaomicron (strain ATCC 29148 / DSM 2079 / JCM 5827 / CCUG 10774 / NCTC 10582 / VPI-5482 / E50): rlmH (Q8A7G2)
- Bartonella bacilliformis (strain ATCC 35685 / KC583 / Herrer 020/F12,63): rlmH (A1URN9)
- Bartonella henselae (strain ATCC 49882 / DSM 28221 / CCUG 30454 / Houston 1) (Rochalimaea henselae): rlmH (Q6G4Y7)
- Bartonella tribocorum (strain DSM 28219 / CCUG 45778 / CIP 105476 / IBS 506): rlmH (A9IMC0)
- Bdellovibrio bacteriovorus (strain ATCC 15356 / DSM 50701 / NCIMB 9529 / HD100): rlmH (Q6MGS7)
- Beijerinckia indica subsp. indica (strain ATCC 9039 / DSM 1715 / NCIMB 8712): rlmH (B2IKW1)
- Bifidobacterium adolescentis (strain ATCC 15703 / DSM 20083 / NCTC 11814 / E194a): rlmH (A1A0L0)
- Bifidobacterium animalis subsp. lactis (strain AD011): rlmH (B8DTN1)
- Bifidobacterium longum (strain DJO10A): rlmH (B3DPH4)
- Bifidobacterium longum (strain NCC 2705): rlmH (Q8G4X1)
- Bifidobacterium longum subsp. infantis (strain ATCC 15697 / DSM 20088 / JCM 1222 / NCTC 11817 / S12): rlmH (B7GNR6)
- Bordetella avium (strain 197N): rlmH (Q2KYV4)
- Bordetella bronchiseptica (strain ATCC BAA-588 / NCTC 13252 / RB50) (Alcaligenes bronchisepticus): rlmH (Q7WL83)
- Bordetella parapertussis (strain 12822 / ATCC BAA-587 / NCTC 13253): rlmH (Q7W7U3)
- Bordetella pertussis (strain Tohama I / ATCC BAA-589 / NCTC 13251): rlmH (Q7VWE4)
- Bordetella petrii (strain ATCC BAA-461 / DSM 12804 / CCUG 43448 / CIP 107267 / Se-1111R): rlmH (A9ITN7)
- Bradyrhizobium diazoefficiens (strain JCM 10833 / BCRC 13528 / IAM 13628 / NBRC 14792 / USDA 110): rlmH (Q89X82)
- Bradyrhizobium sp. (strain BTAi1 / ATCC BAA-1182): rlmH (A5E958)
- Bradyrhizobium sp. (strain ORS 278): rlmH (A4YKE8)
- Brevibacillus brevis (strain 47 / JCM 6285 / NBRC 100599): rlmH (C0ZA28)
- Brucella abortus (strain 2308): rlmH (Q2YLJ0)
- Brucella abortus (strain S19): rlmH (B2S801)
- Brucella abortus biovar 1 (strain 9-941): rlmH (Q57B50)
- Brucella anthropi (strain ATCC 49188 / DSM 6882 / CCUG 24695 / JCM 21032 / LMG 3331 / NBRC 15819 / NCTC 12168 / Alc 37) (Ochrobactrum anthropi): rlmH (A6WXS5)
- Brucella melitensis biotype 1 (strain ATCC 23456 / CCUG 17765 / NCTC 10094 / 16M): rlmH (P67516)
- Brucella melitensis biotype 2 (strain ATCC 23457): rlmH (C0RF89)
- Brucella ovis (strain ATCC 25840 / 63/290 / NCTC 10512): rlmH (A5VSI0)
- Brucella suis biovar 1 (strain 1330): rlmH (P67517)
- Burkholderia ambifaria (strain ATCC BAA-244 / DSM 16087 / CCUG 44356 / LMG 19182 / AMMD) (Burkholderia cepacia (strain AMMD)): rlmH (Q0BD80)
- Burkholderia ambifaria (strain MC40-6): rlmH (B1YU55)
- Burkholderia cenocepacia (strain ATCC BAA-245 / DSM 16553 / LMG 16656 / NCTC 13227 / J2315 / CF5610) (Burkholderia cepacia (strain J2315)): rlmH (B4E5S1)
- Burkholderia cenocepacia (strain HI2424): rlmH (A0K973)
- Burkholderia lata (strain ATCC 17760 / DSM 23089 / LMG 22485 / NCIMB 9086 / R18194 / 383): rlmH (Q39E96)
- Burkholderia mallei (strain ATCC 23344): rlmH (Q62II5)
- Burkholderia mallei (strain NCTC 10229): rlmH (A2S4B8)
- Burkholderia mallei (strain NCTC 10247): rlmH (A3MI42)
- Burkholderia mallei (strain SAVP1): rlmH (A1V2F7)
- Burkholderia multivorans (strain ATCC 17616 / 249): rlmH (A9AJJ5)
- Burkholderia orbicola (strain AU 1054): rlmH (Q1BUW4)
- Burkholderia orbicola (strain MC0-3): rlmH (B1JW46)
- Burkholderia pseudomallei (strain 1106a): rlmH (A3NT43)
- Burkholderia pseudomallei (strain 1710b): rlmH (Q3JUG4)
- Burkholderia pseudomallei (strain 668): rlmH (A3N7F4)
- Burkholderia pseudomallei (strain K96243): rlmH (Q63VT4)
- Burkholderia thailandensis (strain ATCC 700388 / DSM 13276 / CCUG 48851 / CIP 106301 / E264): rlmH (Q2SZT5)
- Burkholderia vietnamiensis (strain G4 / LMG 22486) (Burkholderia cepacia (strain R1808)): rlmH (A4JGI0)
- Caldanaerobacter subterraneus subsp. tengcongensis (strain DSM 15242 / JCM 11007 / NBRC 100824 / MB4) (Thermoanaerobacter tengcongensis): rlmH1 (Q8R6V4), rlmH2 (Q8R6V3)
- Caldicellulosiruptor bescii (strain ATCC BAA-1888 / DSM 6725 / KCTC 15123 / Z-1320) (Anaerocellum thermophilum): rlmH (B9MR74)
- Caldicellulosiruptor saccharolyticus (strain ATCC 43494 / DSM 8903 / Tp8T 6331): rlmH (A4XJN7)
- Campylobacter concisus (strain 13826): rlmH (A7ZC60)
- Campylobacter curvus (strain 525.92): rlmH (A7H000)
- Campylobacter fetus subsp. fetus (strain 82-40): rlmH (A0RMM1)
- Campylobacter hominis (strain ATCC BAA-381 / DSM 21671 / CCUG 45161 / LMG 19568 / NCTC 13146 / CH001A): rlmH (A7I0T3)
- Campylobacter jejuni (strain RM1221): rlmH (Q5HX40)
- Campylobacter jejuni subsp. doylei (strain ATCC BAA-1458 / RM4099 / 269.97): rlmH (A7H1K5)
- Campylobacter jejuni subsp. jejuni serotype O:2 (strain ATCC 700819 / NCTC 11168): rlmH (Q9PJ01)
- Campylobacter jejuni subsp. jejuni serotype O:23/36 (strain 81-176): rlmH (A1VXK9)
- Campylobacter jejuni subsp. jejuni serotype O:6 (strain 81116 / NCTC 11828): rlmH (A8FJT1)
- Campylobacter lari (strain RM2100 / D67 / ATCC BAA-1060): rlmH (B9KEU1)
- Carboxydothermus hydrogenoformans (strain ATCC BAA-161 / DSM 6008 / Z-2901): rlmH (Q3AG04)
- Caulobacter sp. (strain K31): rlmH (B0T320)
- Caulobacter vibrioides (strain ATCC 19089 / CIP 103742 / CB 15) (Caulobacter crescentus): rlmH (Q9A2X3)
- Cellvibrio japonicus (strain Ueda107) (Pseudomonas fluorescens subsp. cellulosa): rlmH (B3PKN1)
- Cereibacter sphaeroides (strain ATCC 17023 / DSM 158 / JCM 6121 / CCUG 31486 / LMG 2827 / NBRC 12203 / NCIMB 8253 / ATH 2.4.1.) (Rhodobacter sphaeroides): rlmH (Q3IZI5)
- Cereibacter sphaeroides (strain ATCC 17025 / ATH 2.4.3) (Rhodobacter sphaeroides): rlmH (A4WNV2)
- Cereibacter sphaeroides (strain ATCC 17029 / ATH 2.4.9) (Rhodobacter sphaeroides): rlmH (A3PMR2)
- Cereibacter sphaeroides (strain KD131 / KCTC 12085) (Rhodobacter sphaeroides): rlmH (B9KMK8)
- Chelativorans sp. (strain BNC1): rlmH (Q11CQ1)
- Christiangramia forsetii (strain DSM 17595 / CGMCC 1.15422 / KT0803) (Gramella forsetii): rlmH (A0M0D0)
- Chromobacterium violaceum (strain ATCC 12472 / DSM 30191 / JCM 1249 / CCUG 213 / NBRC 12614 / NCIMB 9131 / NCTC 9757 / MK): rlmH (Q7P0P9)
- Chromohalobacter israelensis (strain ATCC BAA-138 / DSM 3043 / CIP 106854 / NCIMB 13768 / 1H11) (Chromohalobacter salexigens): rlmH (Q1QXB1)
- Citrifermentans bemidjiense (strain ATCC BAA-1014 / DSM 16622 / JCM 12645 / Bem) (Geobacter bemidjiensis): rlmH (B5EEI1)
- Citrobacter koseri (strain ATCC BAA-895 / CDC 4225-83 / SGSC4696): rlmH (A8AJG7)
- Clostridioides difficile (strain 630) (Peptoclostridium difficile): rlmH (Q181Q1)
- Clostridium acetobutylicum (strain ATCC 824 / DSM 792 / JCM 1419 / IAM 19013 / LMG 5710 / NBRC 13948 / NRRL B-527 / VKM B-1787 / 2291 / W): rlmH (Q97DE2)
- Clostridium beijerinckii (strain ATCC 51743 / NCIMB 8052) (Clostridium acetobutylicum): rlmH (A6M3I3)
- Clostridium botulinum (strain 657 / Type Ba4): rlmH (C3KWC5)
- Clostridium botulinum (strain ATCC 19397 / Type A): rlmH (A7FZD1)
- Clostridium botulinum (strain Alaska E43 / Type E3): rlmH (B2V1Q9)
- Clostridium botulinum (strain Eklund 17B / Type B): rlmH (B2TRC7)
- Clostridium botulinum (strain Hall / ATCC 3502 / NCTC 13319 / Type A): rlmH (A5I7U4)
- Clostridium botulinum (strain Kyoto / Type A2): rlmH (C1FNH5)
- Clostridium botulinum (strain Langeland / NCTC 10281 / Type F): rlmH (A7GJG3)
- Clostridium botulinum (strain Loch Maree / Type A3): rlmH (B1KTH1)
- Clostridium botulinum (strain Okra / Type B1): rlmH (B1IH25)
- Clostridium kluyveri (strain ATCC 8527 / DSM 555 / NBRC 12016 / NCIMB 10680 / K1): rlmH (A5MZP4)
- Clostridium kluyveri (strain NBRC 12016): rlmH (B9E3M4)
- Clostridium novyi (strain NT): rlmH (A0PXE8)
- Clostridium perfringens (strain 13 / Type A): rlmH (Q8XH85)
- Clostridium perfringens (strain ATCC 13124 / DSM 756 / JCM 1290 / NCIMB 6125 / NCTC 8237 / Type A): rlmH (Q0TM49)
- Clostridium perfringens (strain SM101 / Type A): rlmH1 (Q0SPV0), rlmH2 (Q0SPW1)
- Clostridium tetani (strain Massachusetts / E88): rlmH (Q899K8)
- Colwellia psychrerythraea (strain 34H / ATCC BAA-681) (Vibrio psychroerythus): rlmH (Q484R1)
- Coprothermobacter proteolyticus (strain ATCC 35245 / DSM 5265 / OCM 4 / BT): rlmH (B5Y9X7)
- Coxiella burnetii (strain CbuK_Q154) (Coxiella burnetii (strain Q154)): rlmH (B6J870)
- Coxiella burnetii (strain Dugway 5J108-111): rlmH (A9KCR0)
- Cronobacter sakazakii (strain ATCC BAA-894) (Enterobacter sakazakii): rlmH (A7MK41)
- Cupriavidus metallidurans (strain ATCC 43123 / DSM 2839 / NBRC 102507 / CH34) (Ralstonia metallidurans): rlmH (Q1LQB0)
- Cupriavidus necator (strain ATCC 17699 / DSM 428 / KCTC 22496 / NCIMB 10442 / H16 / Stanier 337) (Ralstonia eutropha): rlmH (Q0KD64)
- Cupriavidus pinatubonensis (strain JMP 134 / LMG 1197) (Cupriavidus necator (strain JMP 134)): rlmH (Q46Y95)
- Cupriavidus taiwanensis (strain DSM 17343 / BCRC 17206 / CCUG 44338 / CIP 107171 / LMG 19424 / R1) (Ralstonia taiwanensis (strain LMG 19424)): rlmH (B3R3D9)
- Cytophaga hutchinsonii (strain ATCC 33406 / DSM 1761 / CIP 103989 / NBRC 15051 / NCIMB 9469 / D465): rlmH (Q11RC7)
- Dechloromonas aromatica (strain RCB): rlmH (Q47JQ1)
- Deinococcus deserti (strain DSM 17065 / CIP 109153 / LMG 22923 / VCD115): rlmH (C1CW51)
- Deinococcus geothermalis (strain DSM 11300 / CIP 105573 / AG-3a): rlmH (Q1IXU8)
- Deinococcus radiodurans (strain ATCC 13939 / DSM 20539 / JCM 16871 / CCUG 27074 / LMG 4051 / NBRC 15346 / NCIMB 9279 / VKM B-1422 / R1): rlmH (Q9RWP7)
- Delftia acidovorans (strain DSM 14801 / SPH-1): rlmH (A9BWE1)
- Desulfitobacterium hafniense (strain DSM 10664 / DCB-2): rlmH (B8G0H2)
- Desulfitobacterium hafniense (strain Y51): rlmH (Q24MD8)
- Desulfofundulus thermocisternus (Desulfotomaculum thermocisternum): rlmH (Q9ZH20)
- Desulforamulus reducens (strain ATCC BAA-1160 / DSM 100696 / MI-1) (Desulfotomaculum reducens): rlmH (A4J9P0)
- Desulfotalea psychrophila (strain LSv54 / DSM 12343): rlmH (Q6AL30)
- Desulfovibrio desulfuricans (strain ATCC 27774 / DSM 6949 / MB): rlmH (B8IYS8)
- Dichelobacter nodosus (strain VCS1703A): rlmH (A5EY47)
- Dictyoglomus thermophilum (strain ATCC 35947 / DSM 3960 / H-6-12): rlmH (B5YER1)
- Dictyoglomus turgidum (strain DSM 6724 / Z-1310): rlmH (B8E0D5)
- Dinoroseobacter shibae (strain DSM 16493 / NCIMB 14021 / DFL 12): rlmH (A8LKJ4)
- Ectopseudomonas mendocina (strain ymp) (Pseudomonas mendocina): rlmH (A4XYY1)
- Edwardsiella ictaluri (strain 93-146): rlmH (C5BGD2)
- Enterobacter sp. (strain 638): rlmH (A4W822)
- Enterococcus faecalis (strain ATCC 700802 / V583): rlmH (P59732)
- Erwinia tasmaniensis (strain DSM 17950 / CFBP 7177 / CIP 109463 / NCPPB 4357 / Et1/99): rlmH (B2VBM9)
- Erythrobacter litoralis (strain HTCC2594): rlmH (Q2N6F2)
- Escherichia coli (strain 55989 / EAEC): rlmH (B7L9I0)
- Escherichia coli (strain ATCC 8739 / DSM 1576 / NBRC 3972 / NCIMB 8545 / WDCM 00012 / Crooks): rlmH (B1IYH2)
- Escherichia coli (strain K12 / DH10B): rlmH1 (B1X631)
- Escherichia coli (strain K12 / MC4100 / BW2952): rlmH (C4ZWC3)
- Escherichia coli (strain K12): rlmH (P0A8I8)
- Escherichia coli (strain SE11): rlmH (B6I146)
- Escherichia coli (strain SMS-3-5 / SECEC): rlmH (B1LL85)
- Escherichia coli (strain UTI89 / UPEC): rlmH (Q1RES6)
- Escherichia coli O127:H6 (strain E2348/69 / EPEC): rlmH (B7UKS6)
- Escherichia coli O139:H28 (strain E24377A / ETEC): rlmH (A7ZJ25)
- Escherichia coli O157:H7: rlmH (P0A8J0)
- Escherichia coli O157:H7 (strain EC4115 / EHEC): rlmH (B5YQI8)
- Escherichia coli O17:K52:H18 (strain UMN026 / ExPEC): rlmH (B7N9P2)
- Escherichia coli O1:K1 / APEC: rlmH (A1A8R1)
- Escherichia coli O45:K1 (strain S88 / ExPEC): rlmH (B7MFQ9)
- Escherichia coli O6:H1 (strain CFT073 / ATCC 700928 / UPEC): rlmH (P0A8I9)
- Escherichia coli O6:K15:H31 (strain 536 / UPEC): rlmH (Q0TK37)
- Escherichia coli O7:K1 (strain IAI39 / ExPEC): rlmH (B7NLZ5)
- Escherichia coli O8 (strain IAI1): rlmH (B7M5G3)
- Escherichia coli O81 (strain ED1a): rlmH (B7MRS3)
- Escherichia coli O9:H4 (strain HS): rlmH (A7ZXR2)
- Escherichia fergusonii (strain ATCC 35469 / DSM 13698 / CCUG 18766 / IAM 14443 / JCM 21226 / LMG 7866 / NBRC 102419 / NCTC 12128 / CDC 0568-73): rlmH (B7LLH6)
- Exiguobacterium artemiae (strain DSM 17290 / CCUG 55495 / CIP 109462 / JCM 13490 / 255-15) (Exiguobacterium sibiricum): rlmH (B1YG85)
- Exiguobacterium sp. (strain ATCC BAA-1283 / AT1b): rlmH (C4L022)
- Fervidobacterium nodosum (strain ATCC 35602 / DSM 5306 / Rt17-B1): rlmH (A7HNK6)
- Finegoldia magna (strain ATCC 29328 / DSM 20472 / WAL 2508) (Peptostreptococcus magnus): rlmH (B0S3F3)
- Flavobacterium johnsoniae (strain ATCC 17061 / DSM 2064 / JCM 8514 / BCRC 14874 / CCUG 350202 / NBRC 14942 / NCIMB 11054 / UW101) (Cytophaga johnsonae): rlmH (A5FE53)
- Flavobacterium psychrophilum (strain ATCC 49511 / DSM 21280 / CIP 103535 / JIP02/86): rlmH (A6H0Q2)
- Francisella philomiragia subsp. philomiragia (strain ATCC 25017 / CCUG 19701 / FSC 153 / O#319-036): rlmH (B0TX39)
- Francisella tularensis subsp. holarctica (strain FTNF002-00 / FTA): rlmH (A7NE94)
- Francisella tularensis subsp. holarctica (strain LVS): rlmH (Q2A1Q2)
- Francisella tularensis subsp. holarctica (strain OSU18): rlmH (Q0BKF0)
- Francisella tularensis subsp. novicida (strain ATCC 15482 / CCUG 33449 / U112): rlmH (A0Q842)
- Fusobacterium nucleatum subsp. nucleatum (strain ATCC 25586 / DSM 15643 / BCRC 10681 / CIP 101130 / JCM 8532 / KCTC 2640 / LMG 13131 / VPI 4355): rlmH (Q8RG55)
- Gemmatimonas aurantiaca (strain DSM 14586 / JCM 11422 / NBRC 100505 / T-27): rlmH (C1A8S7)
- Geobacillus kaustophilus (strain HTA426): rlmH (Q5KU84)
- Geobacillus sp. (strain WCH70): rlmH (C5D9W1)
- Geobacillus thermodenitrificans (strain NG80-2): rlmH (A4ITU1)
- Geobacter metallireducens (strain ATCC 53774 / DSM 7210 / GS-15): rlmH (Q39QQ9)
- Geobacter sp. (strain M21): rlmH (C6E7L6)
- Geobacter sulfurreducens (strain ATCC 51573 / DSM 12127 / PCA): rlmH (Q747Q7)
- Geotalea daltonii (strain DSM 22248 / JCM 15807 / FRC-32) (Geobacter daltonii): rlmH (B9M0D9)
- Geotalea uraniireducens (strain Rf4) (Geobacter uraniireducens): rlmH (A5G903)
- Gillisella ampelina (strain ATCC BAA-846 / DSM 112012 / S4) (Agrobacterium vitis): rlmH (B9JUH4)
- Gloeobacter violaceus (strain ATCC 29082 / PCC 7421): rlmH (Q7NKY9)
- Gluconacetobacter diazotrophicus (strain ATCC 49037 / DSM 5601 / CCUG 37298 / CIP 103539 / LMG 7603 / PAl5): rlmH (A9HC19)
- Gluconobacter oxydans (strain 621H) (Gluconobacter suboxydans): rlmH (Q5FRS9)
- Granulibacter bethesdensis (strain ATCC BAA-1260 / CGDNIH1): rlmH (Q0BRE3)
- Haemophilus ducreyi (strain 35000HP / ATCC 700724): rlmH (Q7VKA3)
- Haemophilus influenzae (strain 86-028NP): rlmH (Q4QPL1)
- Haemophilus influenzae (strain ATCC 51907 / DSM 11121 / KW20 / Rd): rlmH (P44470)
- Haemophilus influenzae (strain PittEE): rlmH (A5UBA5)
- Haemophilus influenzae (strain PittGG): rlmH (A5UFK3)
- Hahella chejuensis (strain KCTC 2396): rlmH (Q2SA30)
- Halalkalibacterium halodurans (strain ATCC BAA-125 / DSM 18197 / FERM 7344 / JCM 9153 / C-125) (Bacillus halodurans): rlmH (Q9K5T1)
- Halorhodospira halophila (strain DSM 244 / SL1) (Ectothiorhodospira halophila (strain DSM 244 / SL1)): rlmH (A1WYZ1)
- Halothermothrix orenii (strain H 168 / OCM 544 / DSM 9562): rlmH (B8CZR7)
- Helicobacter acinonychis (strain Sheeba): rlmH (Q17X37)
- Helicobacter hepaticus (strain ATCC 51449 / 3B1): rlmH (Q7VGT3)
- Helicobacter pylori (strain ATCC 700392 / 26695) (Campylobacter pylori): rlmH (O25603)
- Helicobacter pylori (strain DSM 105292 / G27): rlmH (B5Z7V2)
- Helicobacter pylori (strain HPAG1): rlmH (Q1CSS2)
- Helicobacter pylori (strain J99 / ATCC 700824) (Campylobacter pylori J99): rlmH (Q9ZKQ2)
- Helicobacter pylori (strain P12): rlmH (B6JMG9)
- Helicobacter pylori (strain Shi470): rlmH (B2UU96)
- Heliobacterium modesticaldum (strain ATCC 51547 / Ice1): rlmH (B0TA39)
- Herminiimonas arsenicoxydans: rlmH (A4G2M2)
- Histophilus somni (strain 129Pt) (Haemophilus somnus): rlmH (Q0I1H1)
- Histophilus somni (strain 2336) (Haemophilus somnus): rlmH (B0UVQ3)
- Hydrogenovibrio crunogenus (strain DSM 25203 / XCL-2) (Thiomicrospira crunogena): rlmH (Q31IE1)
- Hyphomonas neptunium (strain ATCC 15444): rlmH (Q0C5F9)
- Idiomarina loihiensis (strain ATCC BAA-735 / DSM 15497 / L2-TR): rlmH (Q5QYD9)
- Jannaschia sp. (strain CCS1): rlmH (Q28VG7)
- Janthinobacterium sp. (strain Marseille) (Minibacterium massiliensis): rlmH (A6SVD2)
- Klebsiella pneumoniae subsp. pneumoniae (strain ATCC 700721 / MGH 78578): rlmH (A6T697)
- Klebsiella variicola (strain 342) (Klebsiella pneumoniae): rlmH (B5XZR8)
- Koribacter versatilis (strain Ellin345): rlmH (Q1IVS1)
- Kosmotoga olearia (strain ATCC BAA-1733 / DSM 21960 / TBF 19.5.1): rlmH (C5CFQ6)
- Lachnoclostridium phytofermentans (strain ATCC 700394 / DSM 18823 / ISDg) (Clostridium phytofermentans): rlmH (A9KLG6)
- Lachnospira eligens (strain ATCC 27750 / DSM 3376 / VPI C15-48 / C15-B4) (Eubacterium eligens): rlmH (C4Z0V6)
- Lacticaseibacillus casei (strain BL23) (Lactobacillus casei): rlmH (B3WBI0)
- Lacticaseibacillus paracasei (strain ATCC 334 / BCRC 17002 / CCUG 31169 / CIP 107868 / KCTC 3260 / NRRL B-441) (Lactobacillus paracasei): rlmH (Q033W5)
- Lactiplantibacillus plantarum (strain ATCC BAA-793 / NCIMB 8826 / WCFS1) (Lactobacillus plantarum): rlmH (Q890H4)
- Lactobacillus acidophilus (strain ATCC 700396 / NCK56 / N2 / NCFM): rlmH (Q5FMT8)
- Lactobacillus delbrueckii subsp. bulgaricus (strain ATCC 11842 / DSM 20081 / BCRC 10696 / JCM 1002 / NBRC 13953 / NCIMB 11778 / NCTC 12712 / WDCM 00102 / Lb 14): rlmH (Q1G7S5)
- Lactobacillus delbrueckii subsp. bulgaricus (strain ATCC BAA-365 / Lb-18): rlmH (Q04CM2)
- Lactobacillus gasseri (strain ATCC 33323 / DSM 20243 / BCRC 14619 / CIP 102991 / JCM 1131 / KCTC 3163 / NCIMB 11718 / NCTC 13722 / AM63): rlmH (Q046Z0)
- Lactobacillus helveticus (strain DPC 4571): rlmH (A8YWL2)
- Lactobacillus johnsonii (strain CNCM I-12250 / La1 / NCC 533): rlmH (Q74LW2)
- Lactococcus lactis subsp. cremoris (strain MG1363): rlmH (A2RNT8)
- Lactococcus lactis subsp. cremoris (strain SK11): rlmH (Q02VZ1)
- Lactococcus lactis subsp. lactis (strain IL1403) (Streptococcus lactis): rlmH (Q9CDS7)
- Laribacter hongkongensis (strain HLHK9): rlmH (C1DA28)
- Latilactobacillus sakei subsp. sakei (strain 23K) (Lactobacillus sakei subsp. sakei): rlmH (Q38ZJ4)
- Lawsonia intracellularis (strain PHE/MN1-00): rlmH (Q1MPY2)
- Legionella pneumophila (strain Corby): rlmH (A5IBL8)
- Legionella pneumophila (strain Lens): rlmH (Q5WWX2)
- Legionella pneumophila (strain Paris): rlmH (Q5X5I9)
- Legionella pneumophila subsp. pneumophila (strain Philadelphia 1 / ATCC 33152 / DSM 7513): rlmH (Q5ZVR4)
- Leptothrix cholodnii (strain ATCC 51168 / LMG 8142 / SP-6) (Leptothrix discophora (strain SP-6)): rlmH (B1Y0V7)
- Leuconostoc citreum (strain KM20): rlmH (B1MWX1)
- Leuconostoc mesenteroides subsp. mesenteroides (strain ATCC 8293 / DSM 20343 / BCRC 11652 / CCM 1803 / JCM 6124 / NCDO 523 / NBRC 100496 / NCIMB 8023 / NCTC 12954 / NRRL B-1118 / 37Y): rlmH (Q03UV6)
- Levilactobacillus brevis (strain ATCC 367 / BCRC 12310 / CIP 105137 / JCM 1170 / LMG 11437 / NCIMB 947 / NCTC 947) (Lactobacillus brevis): rlmH (Q03UB1)
- Ligilactobacillus salivarius (strain UCC118) (Lactobacillus salivarius): rlmH (Q1WVS1)
- Limosilactobacillus fermentum (strain NBRC 3956 / LMG 18251) (Lactobacillus fermentum): rlmH (B2GEW8)
- Limosilactobacillus reuteri (strain DSM 20016) (Lactobacillus reuteri): rlmH (A5VHH9)
- Limosilactobacillus reuteri subsp. reuteri (strain JCM 1112) (Lactobacillus reuteri): rlmH (B2G510)
- Listeria innocua serovar 6a (strain ATCC BAA-680 / CLIP 11262): rlmH (Q92EY7)
- Listeria monocytogenes serotype 4a (strain HCC23): rlmH (B8DEV0)
- Listeria monocytogenes serotype 4b (strain CLIP80459): rlmH (C1KZ18)
- Listeria monocytogenes serotype 4b (strain F2365): rlmH (Q724B0)
- Listeria monocytogenes serovar 1/2a (strain ATCC BAA-679 / EGD-e): rlmH (Q8YA66)
- Listeria welshimeri serovar 6b (strain ATCC 35897 / DSM 20650 / CCUG 15529 / CIP 8149 / NCTC 11857 / SLCC 5334 / V8): rlmH (A0AFA6)
